A KEGG ortholog group

Reactions catalysed:
L-Xylulose 1-phosphate <=> Glycerone phosphate + Glycolaldehyde (R01785)
L-Rhamnulose 1-phosphate <=> Glycerone phosphate + (S)-Lactaldehyde (R02263)

Pathways:
Pentose and glucuronate interconversions (map00040)
Fructose and mannose metabolism (map00051)
Metabolic pathways (map01100)
Microbial metabolism in diverse environments (map01120)

Functional classification:
Enzymes > 4. Lyases > 4.1  Carbon-carbon lyases > 4.1.2  Aldehyde-lyases > 4.1.2.19  this ortholog

Name of this ortholog: rhamnulose-1-phosphate aldolase
KEGG ortholog K01629
Symbol: rhaD
EC: 4.1.2.19

Genes in model organisms:
Escherichia coli K-12 MG1655: rhaD

Cross-references:
COG: COG0235
GO: 0008994

References:
Moralejo P et al. Sequencing and characterization of a gene cluster encoding the enzymes for L-rhamnose metabolism in Escherichia coli. J Bacteriol 175:5585-94 (1993) PMID:8396120
Kroemer M et al. Structure and catalytic mechanism of L-rhamnulose-1-phosphate aldolase. Biochemistry 42:10560-8 (2003) doi:10.1021/bi0349266
